Curated chemical-gene interactions, Comparative Toxicogenomics Database
Organism: Homo sapiens

Interactions in context:
- [[[EGF protein binds to the compound] co-treated with [1,2-distearoyllecithin co-treated with Cholesterol co-treated with 1,2-distearoyl-sn-glycero-3-phosphoethanolamine-N-methoxy-poly(ethylene glycol 2000)]] co-treated with Silver Compounds] results in increased activity of CASP3 protein (PMID 35385781)
- [[EGF protein binds to the compound] co-treated with [1,2-distearoyllecithin co-treated with Cholesterol co-treated with 1,2-distearoyl-sn-glycero-3-phosphoethanolamine-N-methoxy-poly(ethylene glycol 2000)]] inhibits the reaction [Silver Compounds results in increased activity of CASP3 protein] (PMID 35385781)
- [[EGF protein binds to the compound] co-treated with [1,2-distearoyllecithin co-treated with Cholesterol co-treated with 1,2-distearoyl-sn-glycero-3-phosphoethanolamine-N-methoxy-poly(ethylene glycol 2000)]] promotes the reaction [Silver Compounds results in increased activity of CASP3 protein] (PMID 35385781)
- [[EGF protein binds to the compound] co-treated with [1,2-distearoyllecithin co-treated with Cholesterol co-treated with 1,2-distearoyl-sn-glycero-3-phosphoethanolamine-N-methoxy-poly(ethylene glycol 2000)]] results in decreased activity of CASP3 protein (PMID 35385781)
- [[EGF protein binds to the compound] co-treated with [1,2-distearoyllecithin co-treated with Cholesterol co-treated with 1,2-distearoyl-sn-glycero-3-phosphoethanolamine-N-methoxy-poly(ethylene glycol 2000)]] affects the reaction [Silver Compounds results in increased activity of CASP9 protein] (PMID 35385781)
- [[[EGF protein binds to the compound] co-treated with [1,2-distearoyllecithin co-treated with Cholesterol co-treated with 1,2-distearoyl-sn-glycero-3-phosphoethanolamine-N-methoxy-poly(ethylene glycol 2000)]] co-treated with Silver Compounds] results in increased activity of CASP9 protein (PMID 35385781)
- [[EGF protein binds to the compound] co-treated with [1,2-distearoyllecithin co-treated with Cholesterol co-treated with 1,2-distearoyl-sn-glycero-3-phosphoethanolamine-N-methoxy-poly(ethylene glycol 2000)]] promotes the reaction [Silver Compounds results in increased activity of CASP9 protein] (PMID 35385781)
- [[EGF protein binds to the compound] co-treated with [1,2-distearoyllecithin co-treated with Cholesterol co-treated with 1,2-distearoyl-sn-glycero-3-phosphoethanolamine-N-methoxy-poly(ethylene glycol 2000)]] affects the expression of CAT mRNA (PMID 35385781)
- [[EGF protein binds to the compound] co-treated with [1,2-distearoyllecithin co-treated with Cholesterol co-treated with 1,2-distearoyl-sn-glycero-3-phosphoethanolamine-N-methoxy-poly(ethylene glycol 2000)]] affects the reaction [Silver Compounds affects the expression of CAT mRNA] (PMID 35385781)
- [[EGF protein binds to the compound] co-treated with [1,2-distearoyllecithin co-treated with Cholesterol co-treated with 1,2-distearoyl-sn-glycero-3-phosphoethanolamine-N-methoxy-poly(ethylene glycol 2000)]] affects the reaction [Silver Compounds results in decreased activity of CAT protein] (PMID 35385781)
- [[[EGF protein binds to the compound] co-treated with [1,2-distearoyllecithin co-treated with Cholesterol co-treated with 1,2-distearoyl-sn-glycero-3-phosphoethanolamine-N-methoxy-poly(ethylene glycol 2000)]] co-treated with Silver Compounds] results in decreased activity of CAT protein (PMID 35385781)
- [[[EGF protein binds to the compound] co-treated with [1,2-distearoyllecithin co-treated with Cholesterol co-treated with 1,2-distearoyl-sn-glycero-3-phosphoethanolamine-N-methoxy-poly(ethylene glycol 2000)]] co-treated with Silver Compounds] results in decreased expression of CAT mRNA (PMID 35385781)
- [EGF protein co-treated with [[EGF protein binds to the compound] co-treated with [1,2-distearoyllecithin co-treated with Cholesterol co-treated with 1,2-distearoyl-sn-glycero-3-phosphoethanolamine-N-methoxy-poly(ethylene glycol 2000)]]] inhibits the reaction [[EGF protein co-treated with Silver Compounds] results in increased activity of CAT protein] (PMID 35385781)
- EGF protein affects the susceptibility to [[[EGF protein binds to the compound] co-treated with [1,2-distearoyllecithin co-treated with Cholesterol co-treated with 1,2-distearoyl-sn-glycero-3-phosphoethanolamine-N-methoxy-poly(ethylene glycol 2000)]] co-treated with Silver Compounds] (PMID 35385781)
- [[EGF protein binds to the compound] co-treated with [1,2-distearoyllecithin co-treated with Cholesterol co-treated with 1,2-distearoyl-sn-glycero-3-phosphoethanolamine-N-methoxy-poly(ethylene glycol 2000)]] affects the abundance of Reactive Oxygen Species (PMID 35385781)
- [[EGF protein binds to the compound] co-treated with [1,2-distearoyllecithin co-treated with Cholesterol co-treated with 1,2-distearoyl-sn-glycero-3-phosphoethanolamine-N-methoxy-poly(ethylene glycol 2000)]] affects the expression of MKI67 mRNA (PMID 35385781)
- [[EGF protein binds to the compound] co-treated with [1,2-distearoyllecithin co-treated with Cholesterol co-treated with 1,2-distearoyl-sn-glycero-3-phosphoethanolamine-N-methoxy-poly(ethylene glycol 2000)]] affects the expression of SOD2 mRNA (PMID 35385781)
- [[EGF protein binds to the compound] co-treated with [1,2-distearoyllecithin co-treated with Cholesterol co-treated with 1,2-distearoyl-sn-glycero-3-phosphoethanolamine-N-methoxy-poly(ethylene glycol 2000)]] affects the reaction [Silver Compounds affects the abundance of Reactive Oxygen Species] (PMID 35385781)
- [[EGF protein binds to the compound] co-treated with [1,2-distearoyllecithin co-treated with Cholesterol co-treated with 1,2-distearoyl-sn-glycero-3-phosphoethanolamine-N-methoxy-poly(ethylene glycol 2000)]] affects the reaction [Silver Compounds affects the expression of MKI67 mRNA] (PMID 35385781)
- [[EGF protein binds to the compound] co-treated with [1,2-distearoyllecithin co-treated with Cholesterol co-treated with 1,2-distearoyl-sn-glycero-3-phosphoethanolamine-N-methoxy-poly(ethylene glycol 2000)]] affects the reaction [Silver Compounds affects the expression of SOD2 mRNA] (PMID 35385781)
- [[EGF protein binds to the compound] co-treated with [1,2-distearoyllecithin co-treated with Cholesterol co-treated with 1,2-distearoyl-sn-glycero-3-phosphoethanolamine-N-methoxy-poly(ethylene glycol 2000)]] affects the reaction [Silver Compounds affects the expression of TP53 mRNA] (PMID 35385781)
- [[EGF protein binds to the compound] co-treated with [1,2-distearoyllecithin co-treated with Cholesterol co-treated with 1,2-distearoyl-sn-glycero-3-phosphoethanolamine-N-methoxy-poly(ethylene glycol 2000)]] affects the reaction [Silver Compounds results in decreased expression of MKI67 protein] (PMID 35385781)
- [[[EGF protein binds to the compound] co-treated with [1,2-distearoyllecithin co-treated with Cholesterol co-treated with 1,2-distearoyl-sn-glycero-3-phosphoethanolamine-N-methoxy-poly(ethylene glycol 2000)]] co-treated with Silver Compounds] affects the abundance of Reactive Oxygen Species (PMID 35385781)
- [[[EGF protein binds to the compound] co-treated with [1,2-distearoyllecithin co-treated with Cholesterol co-treated with 1,2-distearoyl-sn-glycero-3-phosphoethanolamine-N-methoxy-poly(ethylene glycol 2000)]] co-treated with Silver Compounds] affects the expression of SOD2 mRNA (PMID 35385781)
- [[[EGF protein binds to the compound] co-treated with [1,2-distearoyllecithin co-treated with Cholesterol co-treated with 1,2-distearoyl-sn-glycero-3-phosphoethanolamine-N-methoxy-poly(ethylene glycol 2000)]] co-treated with Silver Compounds] results in decreased expression of MKI67 protein (PMID 35385781)
- [[[EGF protein binds to the compound] co-treated with [1,2-distearoyllecithin co-treated with Cholesterol co-treated with 1,2-distearoyl-sn-glycero-3-phosphoethanolamine-N-methoxy-poly(ethylene glycol 2000)]] co-treated with Silver Compounds] results in decreased expression of TP53 mRNA (PMID 35385781)
- [[[EGF protein binds to the compound] co-treated with [1,2-distearoyllecithin co-treated with Cholesterol co-treated with 1,2-distearoyl-sn-glycero-3-phosphoethanolamine-N-methoxy-poly(ethylene glycol 2000)]] co-treated with Silver Compounds] results in increased expression of MKI67 mRNA (PMID 35385781)
- [[EGF protein binds to the compound] co-treated with [1,2-distearoyllecithin co-treated with Cholesterol co-treated with 1,2-distearoyl-sn-glycero-3-phosphoethanolamine-N-methoxy-poly(ethylene glycol 2000)]] results in increased expression of MKI67 protein (PMID 35385781)
- [[EGF protein binds to the compound] co-treated with [1,2-distearoyllecithin co-treated with Cholesterol co-treated with 1,2-distearoyl-sn-glycero-3-phosphoethanolamine-N-methoxy-poly(ethylene glycol 2000)]] results in increased expression of TP53 mRNA (PMID 35385781)
- [[EGF protein binds to the compound] co-treated with [1,2-distearoyllecithin co-treated with Cholesterol co-treated with 1,2-distearoyl-sn-glycero-3-phosphoethanolamine-N-methoxy-poly(ethylene glycol 2000)]] results in increased susceptibility to Silver Compounds (PMID 35385781)
- [EGF protein co-treated with [[EGF protein binds to the compound] co-treated with [1,2-distearoyllecithin co-treated with Cholesterol co-treated with 1,2-distearoyl-sn-glycero-3-phosphoethanolamine-N-methoxy-poly(ethylene glycol 2000)]]] inhibits the reaction [[EGF protein co-treated with Silver Compounds] results in decreased expression of MKI67 protein] (PMID 35385781)
- EGF protein inhibits the reaction [[[[EGF protein binds to the compound] co-treated with [1,2-distearoyllecithin co-treated with Cholesterol co-treated with 1,2-distearoyl-sn-glycero-3-phosphoethanolamine-N-methoxy-poly(ethylene glycol 2000)]] co-treated with Silver Compounds] affects the abundance of Reactive Oxygen Species] (PMID 35385781)

Effects on cell and tissue processes:
- [EGF protein affects the susceptibility to [[[EGF protein binds to the compound] co-treated with [1,2-distearoyllecithin co-treated with Cholesterol co-treated with 1,2-distearoyl-sn-glycero-3-phosphoethanolamine-N-methoxy-poly(ethylene glycol 2000)]] co-treated with Silver Compounds]] which results in increased negative regulation of cellular metabolic process, in Foreskin, Fibroblasts (PMID 35385781)
- [[[EGF protein binds to the compound] co-treated with [1,2-distearoyllecithin co-treated with Cholesterol co-treated with 1,2-distearoyl-sn-glycero-3-phosphoethanolamine-N-methoxy-poly(ethylene glycol 2000)]] co-treated with Silver Compounds] results in increased negative regulation of cellular metabolic process, in Foreskin, Fibroblasts (PMID 35385781)
- [[[EGF protein binds to the compound] co-treated with [1,2-distearoyllecithin co-treated with Cholesterol co-treated with 1,2-distearoyl-sn-glycero-3-phosphoethanolamine-N-methoxy-poly(ethylene glycol 2000)]] co-treated with Silver Compounds] results in increased negative regulation of cellular metabolic process, in A549 Cells (PMID 35385781)
- [[[EGF protein binds to the compound] co-treated with [1,2-distearoyllecithin co-treated with Cholesterol co-treated with 1,2-distearoyl-sn-glycero-3-phosphoethanolamine-N-methoxy-poly(ethylene glycol 2000)]] co-treated with Silver Compounds] results in increased negative regulation of cellular metabolic process, in Tongue, Cell Line, Tumor (PMID 35385781)
- [[EGF protein binds to the compound] co-treated with [1,2-distearoyllecithin co-treated with Cholesterol co-treated with 1,2-distearoyl-sn-glycero-3-phosphoethanolamine-N-methoxy-poly(ethylene glycol 2000)]] inhibits the reaction [Silver Compounds results in increased negative regulation of cellular metabolic process], in Foreskin, Fibroblasts (PMID 35385781)
- [[EGF protein binds to the compound] co-treated with [1,2-distearoyllecithin co-treated with Cholesterol co-treated with 1,2-distearoyl-sn-glycero-3-phosphoethanolamine-N-methoxy-poly(ethylene glycol 2000)]] promotes the reaction [Silver Compounds results in increased negative regulation of cellular metabolic process], in A549 Cells (PMID 35385781)
- [[EGF protein binds to the compound] co-treated with [1,2-distearoyllecithin co-treated with Cholesterol co-treated with 1,2-distearoyl-sn-glycero-3-phosphoethanolamine-N-methoxy-poly(ethylene glycol 2000)]] promotes the reaction [Silver Compounds results in increased negative regulation of cellular metabolic process], in Tongue, Cell Line, Tumor (PMID 35385781)
- EGF protein inhibits the reaction [[[[EGF protein binds to the compound] co-treated with [1,2-distearoyllecithin co-treated with Cholesterol co-treated with 1,2-distearoyl-sn-glycero-3-phosphoethanolamine-N-methoxy-poly(ethylene glycol 2000)]] co-treated with Silver Compounds] results in increased negative regulation of cellular metabolic process], in A549 Cells (PMID 35385781)
- EGF protein inhibits the reaction [[[[EGF protein binds to the compound] co-treated with [1,2-distearoyllecithin co-treated with Cholesterol co-treated with 1,2-distearoyl-sn-glycero-3-phosphoethanolamine-N-methoxy-poly(ethylene glycol 2000)]] co-treated with Silver Compounds] results in increased negative regulation of cellular metabolic process], in Tongue, Cell Line, Tumor (PMID 35385781)
- [[[EGF protein binds to the compound] co-treated with [1,2-distearoyllecithin co-treated with Cholesterol co-treated with 1,2-distearoyl-sn-glycero-3-phosphoethanolamine-N-methoxy-poly(ethylene glycol 2000)]] co-treated with Silver Compounds] results in increased negative regulation of superoxide dismutase activity, in Foreskin, Fibroblasts (PMID 35385781)
- [[EGF protein binds to the compound] co-treated with [1,2-distearoyllecithin co-treated with Cholesterol co-treated with 1,2-distearoyl-sn-glycero-3-phosphoethanolamine-N-methoxy-poly(ethylene glycol 2000)]] results in increased negative regulation of superoxide dismutase activity, in Foreskin, Fibroblasts (PMID 35385781)
- [EGF protein co-treated with [[[EGF protein binds to the compound] co-treated with [1,2-distearoyllecithin co-treated with Cholesterol co-treated with 1,2-distearoyl-sn-glycero-3-phosphoethanolamine-N-methoxy-poly(ethylene glycol 2000)]] co-treated with Silver Compounds]] results in increased negative regulation of superoxide dismutase activity, in Foreskin, Fibroblasts (PMID 35385781)
- [EGF protein co-treated with [[EGF protein binds to the compound] co-treated with [1,2-distearoyllecithin co-treated with Cholesterol co-treated with 1,2-distearoyl-sn-glycero-3-phosphoethanolamine-N-methoxy-poly(ethylene glycol 2000)]]] results in increased negative regulation of superoxide dismutase activity, in Foreskin, Fibroblasts (PMID 35385781)
- [[EGF protein binds to the compound] co-treated with [1,2-distearoyllecithin co-treated with Cholesterol co-treated with 1,2-distearoyl-sn-glycero-3-phosphoethanolamine-N-methoxy-poly(ethylene glycol 2000)]] affects the reaction [Silver Compounds results in increased positive regulation of cytolysis], in Tongue, Cell Line, Tumor (PMID 35385781)
- [[[EGF protein binds to the compound] co-treated with [1,2-distearoyllecithin co-treated with Cholesterol co-treated with 1,2-distearoyl-sn-glycero-3-phosphoethanolamine-N-methoxy-poly(ethylene glycol 2000)]] co-treated with Silver Compounds] results in increased positive regulation of cytolysis, in Foreskin, Fibroblasts (PMID 35385781)
- [[[EGF protein binds to the compound] co-treated with [1,2-distearoyllecithin co-treated with Cholesterol co-treated with 1,2-distearoyl-sn-glycero-3-phosphoethanolamine-N-methoxy-poly(ethylene glycol 2000)]] co-treated with Silver Compounds] results in increased positive regulation of cytolysis, in A549 Cells (PMID 35385781)
- [[[EGF protein binds to the compound] co-treated with [1,2-distearoyllecithin co-treated with Cholesterol co-treated with 1,2-distearoyl-sn-glycero-3-phosphoethanolamine-N-methoxy-poly(ethylene glycol 2000)]] results in increased susceptibility to Silver Compounds] which results in increased positive regulation of cytolysis, in A549 Cells (PMID 35385781)
- [[[EGF protein binds to the compound] co-treated with [1,2-distearoyllecithin co-treated with Cholesterol co-treated with 1,2-distearoyl-sn-glycero-3-phosphoethanolamine-N-methoxy-poly(ethylene glycol 2000)]] co-treated with Silver Compounds] results in increased positive regulation of superoxide dismutase activity, in A549 Cells (PMID 35385781)
- [[[EGF protein binds to the compound] co-treated with [1,2-distearoyllecithin co-treated with Cholesterol co-treated with 1,2-distearoyl-sn-glycero-3-phosphoethanolamine-N-methoxy-poly(ethylene glycol 2000)]] co-treated with Silver Compounds] results in increased positive regulation of superoxide dismutase activity, in Tongue, Cell Line, Tumor (PMID 35385781)
- [[EGF protein binds to the compound] co-treated with [1,2-distearoyllecithin co-treated with Cholesterol co-treated with 1,2-distearoyl-sn-glycero-3-phosphoethanolamine-N-methoxy-poly(ethylene glycol 2000)]] inhibits the reaction [Silver Compounds results in increased positive regulation of superoxide dismutase activity], in Foreskin, Fibroblasts (PMID 35385781)
- [[EGF protein binds to the compound] co-treated with [1,2-distearoyllecithin co-treated with Cholesterol co-treated with 1,2-distearoyl-sn-glycero-3-phosphoethanolamine-N-methoxy-poly(ethylene glycol 2000)]] promotes the reaction [Silver Compounds results in increased positive regulation of superoxide dismutase activity], in A549 Cells (PMID 35385781)
- [[EGF protein binds to the compound] co-treated with [1,2-distearoyllecithin co-treated with Cholesterol co-treated with 1,2-distearoyl-sn-glycero-3-phosphoethanolamine-N-methoxy-poly(ethylene glycol 2000)]] promotes the reaction [Silver Compounds results in increased positive regulation of superoxide dismutase activity], in Tongue, Cell Line, Tumor (PMID 35385781)
- [EGF protein co-treated with [[EGF protein binds to the compound] co-treated with [1,2-distearoyllecithin co-treated with Cholesterol co-treated with 1,2-distearoyl-sn-glycero-3-phosphoethanolamine-N-methoxy-poly(ethylene glycol 2000)]]] inhibits the reaction [[EGF protein co-treated with Silver Compounds] results in increased positive regulation of superoxide dismutase activity], in Foreskin, Fibroblasts (PMID 35385781)
- [EGF protein co-treated with [[EGF protein binds to the compound] co-treated with [1,2-distearoyllecithin co-treated with Cholesterol co-treated with 1,2-distearoyl-sn-glycero-3-phosphoethanolamine-N-methoxy-poly(ethylene glycol 2000)]]] inhibits the reaction [[EGF protein co-treated with Silver Compounds] results in increased positive regulation of superoxide dismutase activity], in A549 Cells (PMID 35385781)
- [EGF protein co-treated with [[EGF protein binds to the compound] co-treated with [1,2-distearoyllecithin co-treated with Cholesterol co-treated with 1,2-distearoyl-sn-glycero-3-phosphoethanolamine-N-methoxy-poly(ethylene glycol 2000)]]] inhibits the reaction [[EGF protein co-treated with Silver Compounds] results in increased positive regulation of superoxide dismutase activity], in Tongue, Cell Line, Tumor (PMID 35385781)
- [[[EGF protein binds to the compound] co-treated with [1,2-distearoyllecithin co-treated with Cholesterol co-treated with 1,2-distearoyl-sn-glycero-3-phosphoethanolamine-N-methoxy-poly(ethylene glycol 2000)]] co-treated with Silver Compounds] affects regulation of cytolysis, in Tongue, Cell Line, Tumor (PMID 35385781)
- [[EGF protein binds to the compound] co-treated with [1,2-distearoyllecithin co-treated with Cholesterol co-treated with 1,2-distearoyl-sn-glycero-3-phosphoethanolamine-N-methoxy-poly(ethylene glycol 2000)]] inhibits the reaction [Silver Compounds affects regulation of cytolysis], in Foreskin, Fibroblasts (PMID 35385781)

Compound: 1,2-dioleoyl-3-phosphoethanolamine-n-(poly(ethyleneglycol))-hydroxy succinamide (MeSH C512968)
